MNXR137625: Fatty acid biosynthesis (n-C15:1)

Reaction: propanoyl-CoA (MNXM1364266) + 6 Malonyl-acyl-carrierprotein- (MNXM731940) + 11 NADPH (MNXM738702) = 6 CO2 (MNXM13) + 11 NADP(+) (MNXM5) + CoA (MNXM727276) + 5 ACP (MNXM740696) + pentadecenoyl-ACP (C15:1ACP) (MNXM9000) + 6 H2O (WATER)
Not balanced or not checked.
Compounds:
- propanoyl-CoA (MNXM1364266; chebi:57392), C24H36N7O17P3S, charge -4, SMILES CCC(=O)SCCNC(=O)CCNC(=O)[C@H](O)C(C)(C)COP(=O)([O-])OP(=O)([O-])OC[C@H]1O[C@@H](N2C=NC3=C2N=CN=C3N)[C@H](O)[C@@H]1OP(=O)([O-])[O-]
- Malonyl-acyl-carrierprotein- (MNXM731940; seedM:cpd11492)
- NADPH (MNXM738702; chebi:57783), C21H26N7O17P3, charge -4, SMILES NC(=O)C1=CN([C@@H]2O[C@H](COP(=O)([O-])OP(=O)([O-])OC[C@H]3O[C@@H](N4C=NC5=C4N=CN=C5N)[C@H](OP(=O)([O-])[O-])[C@@H]3O)[C@@H](O)[C@H]2O)C=CC1
- CO2 (MNXM13; chebi:16526), CO2, charge 0, SMILES O=C=O
- NADP(+) (MNXM5; chebi:58349), C21H25N7O17P3, charge -3, SMILES NC(=O)C1=CC=C[N+]([C@@H]2O[C@H](COP(=O)([O-])OP(=O)([O-])OC[C@H]3O[C@@H](N4C=NC5=C4N=CN=C5N)[C@H](OP(=O)([O-])[O-])[C@@H]3O)[C@@H](O)[C@H]2O)=C1
- CoA (MNXM727276; chebi:57287), C21H32N7O16P3S, charge -4, SMILES CC(C)(COP(=O)([O-])OP(=O)([O-])OC[C@H]1O[C@@H](N2C=NC3=C2N=CN=C3N)[C@H](O)[C@@H]1OP(=O)([O-])[O-])[C@@H](O)C(=O)NCCC(=O)NCCS
- ACP (MNXM740696; seedM:cpd11493)
- pentadecenoyl-ACP (C15:1ACP) (MNXM9000; seedM:cpd17031)
- H2O (WATER; mnx:WATER), H2O, charge 0, SMILES [H]O[H]

The same reaction in each source database:
- ModelSEED rxn13670 (Fatty acid biosynthesis (n-C15:1); C151SN): 11 NADPH + 17 H+ + Propionyl-CoA + 6 Malonyl-acyl-carrierprotein- = 6 H2O + 11 NADP + CoA + 6 CO2 + 5 ACP + pentadecenoyl-ACP (C15:1ACP)
